MNXR152705: 5'-deoxyadenosine nuclosidase

Reaction: 5'-deoxyadenosine (MNXM1103313) + H2O (WATER) = adenine (MNXM168) + 5-Deoxy-D-ribose (MNXM736136)
Not balanced or not checked.

The same reaction in each source database:
- ModelSEED rxn13649 (5'-deoxyadenosine nuclosidase; 5DOAN): H2O + 5'-Deoxyadenosine = Adenine + 5-Deoxy-D-ribose
